# D4476
Type: synthetic organic

Targets:
1. casein kinase 1 alpha 1 [CSNK1A1] (inhibitor, inhibition; pIC50 6.5; human; PMID 22944772)
2. casein kinase 1 delta [CSNK1D] (inhibitor, inhibition; pIC50 6.5; human; PMID 17850214)